Transport systems of one family in the Transporter Classification Database (Paracellular Channels).

Pickel; Megatrachea; Claudin 2 isoform A; forms septate junctions
Example: Pickel of Drosophila melanogaster (O76899) [Insects]
Substrates: molecule
Proteins: pck (O76899) - EG:80H7.2 protein - Drosophila melanogaster (Fruit fly) - 4 TMS; Nrg (P20241) - Neuroglian - Drosophila melanogaster (Fruit fly) - 1 TMS - Cell membrane / Single-pass type I membrane protein; Atpalpha (P13607) - Sodium/potassium-transporting ATPase subunit alpha - Drosophila melanogaster (Fruit fly) - 8 TMS - Cell membrane / Multi-pass membrane protein; Lac (Q24372) - Lachesin - Drosophila melanogaster (Fruit fly) - 1 TMS; B3MI57 - Protein prickle - Drosophila ananassae (Fruit fly) - 2 TMS; Tsf2 (Q9VTZ5) - Transferrin 2 - Drosophila melanogaster (Fruit fly) - 2 TMS; Fas2 (P34082) - Fasciclin-2 - Drosophila melanogaster (Fruit fly) - 1 TMS; Fas3 (P15278) - Fasciclin-3 - Drosophila melanogaster (Fruit fly) - 1 TMS; Q9NK80 - Gliotactin - Drosophila melanogaster (Fruit fly) - 1 TMS; cora (Q9V8R9) - Protein 4.1 homolog - Drosophila melanogaster (Fruit fly) - 1 TMS - Cell junction; yrt (Q9VFU8) - Moesin/ezrin/radixin homolog 1 - Drosophila melanogaster (Fruit fly) - 1 TMS; A1XXK7 - Varicose - Drosophila melanogaster (Fruit fly); dlg1 (P31007) - MAGUK scaffold protein dlg1 - Drosophila melanogaster (Fruit fly); l(2)gl (M9PBJ2) - Lethal (2) giant larvae, isoform K - Drosophila melanogaster (Fruit fly); scrib (Q7KRY7) - Protein lap4 - Drosophila melanogaster (Fruit fly) - 1 TMS; NP_001260597.1 - Leukocyte-antigen-related-like, isoform I - Drosophila melanogaster - 1 TMS; wun (Q9V576) - Putative phosphatidate phosphatase - Drosophila melanogaster (Fruit fly) - 6 TMS; moody (Q9W534) - G protein-coupled receptor moody - Drosophila melanogaster (Fruit fly) - 7 TMS

Pickel homologue
Example: Pickel homologue of Anopheles gambiae (F5HJC0) [Insects]
Substrates: molecule
Protein: F5HJC0 - AGAP003809-PA - Anopheles gambiae (African malaria mosquito) - 4 TMS

Claudin-like septate junction protein of 290 aas and 4 TMSs.
Example: Claudin of Clonorchis sinensis (Chinese liver fluke)
Substrates: molecule
Protein: G7YD61 - Claudin-like protein septate junction protein - Clonorchis sinensis (Chinese liver fluke) - 4 TMS

Uncharacterized protein of 277 aas and 4 TMSs in a 1 + 3 TMS arrangement.
Example: UP of Varroa destructor (honeybee mite)
Protein: XP_022649998.1 - uncharacterized protein LOC111245648 - Varroa destructor - 4 TMS

Protein: FNDC3B (Q53EP0) - Fibronectin type III domain-containing protein 3B - Homo sapiens (Human)

CLC-5 protein of 281 aas and 4 TMSs in a 1 + 3 TMS arrangement.
Example: CLC-5 of Caenorhabditis elegans (Q9NGJ7) [Worms]
Substrates: molecule
Protein: clc-5 (Q9NGJ7) - Clc-like protein 5 - Caenorhabditis elegans - 5 TMS - Membrane / Multi-pass membrane protein

Gap junction protein of 303 aas and 4 TMSs, Nsy-4. Involved in intercellular signalling, regulation of cell adhesion and morphology, and paracellular channel passage of small molecules.
Example: Nsy-4 of Caenorhabditis elegans [Animals (Invertebrates)]
Substrates: molecule
Protein: nsy-4 (Q9N419) - Protein NSY-4 - Caenorhabditis elegans - 4 TMS

Claudin protein Clc2 or Clc4 of 252 aas and 4 TMSs
Example: Clc-2 of Caenorhabditis elegans
Substrates: molecule
Protein: clc-2 (Q11085) - Clc-like protein 2 - Caenorhabditis elegans - 4 TMS - Membrane / Multi-pass membrane protein

Uncharacterized CBN-CLC-4 protein of 194 aas and 4 TMSs in a 1 + 3 or 1 + 2 + 1 TMS arrangement.
Example: UP of Caenorhabditis brenneri
Protein: EGT59254.1 - CBN-CLC-4 protein - Caenorhabditis brenneri - 4 TMS

Uncharacterized protein of 176 aas and 4 TMSs in a 1 + 3 TMS arrangement.
Example: UP of Trypanosoma brucei
Protein: Tb927.4.3500 (Q585K0) - Uncharacterized protein - Trypanosoma brucei brucei (strain 927/4 GUTat10.1) - 4 TMS

The entry described above is The Invertebrate PMP22-Claudin (Claudin2) Family (TC 1.H.2).